PROKR1: pathway-derived functional interactions
Reactome functional interaction network. Organism: Homo sapiens.

- PROKR1 is acted on by [catalysis, shared input] CYSLTR1, CYSLTR2.
- PROKR1 is acted on by [expression control] EP300.
- PROKR1 is functionally linked, without direction, to [same complex, shared input] GNA11, GNA14, GNA15, GNAQ, GNB1, GNG2, PROK1, PROK2.